A drug

## Properties
Formula: C21H44NO2. Br
Exact mass: 421.2555
Mol weight: 422.48

## Efficacy
Antiseptic, Disinfectant

Name of this drug: Carbaethopendecine bromide
KEGG drug D07609
Also called: Septonex (TN)

## Cross-references
CAS: 10567-02-9
PubChem: 51091919
LigandBox: D07609
NIKKAJI: J410.883C
